Pathway: Steroid hormone biosynthesis
Organism: Bison bison (American bison) (Bos bison)

Class: Steroid hormone biosynthesis

Member: Steroid 17-alpha-hydroxylase/17,20 lyase, gene CYP17A1, UniProt Q9GMC7, EC 1.14.14.19, 1.14.14.32
  a C21-steroid + reduced [NADPH--hemoprotein reductase] + O2 => a 17alpha-hydroxy-C21-steroid + oxidized [NADPH--hemoprotein reductase] + H2O + H(+) [RHEA:65760]
  progesterone + reduced [NADPH--hemoprotein reductase] + O2 => 17alpha-hydroxyprogesterone + oxidized [NADPH--hemoprotein reductase] + H2O + H(+) [RHEA:46308]
  pregnenolone + reduced [NADPH--hemoprotein reductase] + O2 => 17alpha-hydroxypregnenolone + oxidized [NADPH--hemoprotein reductase] + H2O + H(+) [RHEA:50236]
  17alpha-hydroxyprogesterone + reduced [NADPH--hemoprotein reductase] + O2 => androst-4-ene-3,17-dione + acetate + oxidized [NADPH--hemoprotein reductase] + H2O + 2 H(+) [RHEA:14753]
  17alpha-hydroxyprogesterone + reduced [NADPH--hemoprotein reductase] + O2 => 16alpha,17alpha-dihydroxyprogesterone + oxidized [NADPH--hemoprotein reductase] + H2O + H(+) [RHEA:53216]
  16alpha,17alpha-dihydroxyprogesterone + reduced [NADPH--hemoprotein reductase] + O2 => 6beta,16alpha,17alpha-trihydroxyprogesterone + oxidized [NADPH--hemoprotein reductase] + H2O + H(+) [RHEA:53220]
  17alpha-hydroxypregnenolone + reduced [NADPH--hemoprotein reductase] + O2 => 3beta-hydroxyandrost-5-en-17-one + acetate + oxidized [NADPH--hemoprotein reductase] + H2O + 2 H(+) [RHEA:50244]
  16alpha,17alpha-dihydroxypregnenolone + reduced [NADPH--hemoprotein reductase] + O2 => 3beta,16alpha-dihydroxy-androst-5-en-17-one + acetate + oxidized [NADPH--hemoprotein reductase] + H2O + 2 H(+) [RHEA:53224]
  3beta-hydroxyandrost-5-en-17-one + reduced [NADPH--hemoprotein reductase] + O2 => 3beta,16alpha-dihydroxy-androst-5-en-17-one + oxidized [NADPH--hemoprotein reductase] + H2O + H(+) [RHEA:47220]
  androst-4-ene-3,17-dione + reduced [NADPH--hemoprotein reductase] + O2 => 16alpha-hydroxyandrost-4-ene-3,17-dione + oxidized [NADPH--hemoprotein reductase] + H2O + H(+) [RHEA:53228]
  Cofactors: heme
  Regulation: Regulated predominantly by intracellular cAMP levels. The 17,20-lyase activity is stimulated by cytochrome b5, which acts as an allosteric effector increasing the Vmax of the lyase activity.
  Location: Endoplasmic reticulum membrane. Microsome membrane
  Function: A cytochrome P450 monooxygenase involved in corticoid and androgen biosynthesis. Catalyzes 17-alpha hydroxylation of C21 steroids, which is common for both pathways. A second oxidative step, required only for androgen synthesis, involves an acyl-carbon cleavage. The 17-alpha hydroxy intermediates, as part of adrenal glucocorticoids biosynthesis pathway, are precursors of cortisol. Hydroxylates steroid hormones, pregnenolone and progesterone to form 17-alpha hydroxy metabolites, followed by the cleavage of the C17-C20 bond to form C19 steroids, dehydroepiandrosterone (DHEA) and androstenedione. Has 16-alpha hydroxylase activity. Catalyzes 16-alpha hydroxylation of 17-alpha hydroxy pregnenolone, followed by the cleavage of the C17-C20 bond to form 16-alpha-hydroxy DHEA. Also 16-alpha hydroxylates androgens, relevant for estriol synthesis. Mechanistically, uses molecular oxygen inserting one oxygen atom into a substrate, and reducing the second into a water molecule, with two electrons provided by NADPH via cytochrome P450 reductase (CPR; NADPH-ferrihemoprotein reductase).
  Evidence for the pathway: by similarity
